Reaction class: N1c-N1d:*-C1a:C1a+C1a+C1c-C1a+C1a+C1c
KEGG reaction class RC01155 (atom-type changes at the reaction centre, the different atoms and the matched atoms)

[Substrate-product pairs]
- Peptide diphthine / Peptide 2-[3-carboxy-3-(dimethylammonio)propyl]-L-histidine
- N,N-Dimethylhistidine / Hercynine

[Reactions]
- S-Adenosyl-L-methionine + N,N-Dimethylhistidine <=> S-Adenosyl-L-homocysteine + Hercynine (R04436)
- S-Adenosyl-L-methionine + Peptide 2-[3-carboxy-3-(dimethylammonio)propyl]-L-histidine <=> S-Adenosyl-L-homocysteine + Peptide diphthine (R08469)

[Orthologs]
- diphthine synthase [EC:2.1.1.98] (K20215)
